Operon: yddG
Species: Escherichia coli K-12 MG1655
Database: RegulonDB 14.5
Location: 1546288-1547169, reverse strand
Promoter sequences: the transcription start is the capital letter

Genes in order:
1. yddG (b1473): amino acid exporter YddG

Transcription units:
- yddG, from promoter yddGp (sigma38), start -36 from yddG, sequence gcggtagaaaaacgcaccactgcctgacaggccagttaaaaaaatgctataaaattcagcTtaatttttaacggcaagaga. Weak evidence, PMID 19534419.
